# MRPL44
Organism: Homo sapiens
Identifier: Q9H9J2
Protein name: Large ribosomal subunit protein mL44

Regulation collected from pathway and interaction resources:
1. AR (Androgen receptor) regulates transcription of MRPL44 [HTRIdb; PMID 20610535]
2. FOXP3 (Forkhead box protein P3) regulates transcription of MRPL44 [HTRIdb; PMID 20554955]
3. Binding partners, no direction known: IMMT [HPRD, Lit-BM-17, SPIKE; PMID 16169070, 21900206, 16713569]; NFKBIL1 [InnateDB, SPIKE; PMID 17353931, 17145710]; SETDB1 [HPRD, Lit-BM-17, SPIKE; PMID 16169070, 21900206]; VIM [HPRD, Lit-BM-17, SPIKE; PMID 16169070, 21900206]

Intercellular roles and location: intracellular